Curated chemical-gene interactions, Comparative Toxicogenomics Database
Organism: Homo sapiens

Interactions in context:
- the compound affects the localization of and results in increased activity of NR1I3 protein (PMID 30247703)

Compound: neticonazole (MeSH C084784)
